10 reactions in ModelSEED biochemistry, ordered through shared intermediates.

1. rxn04175 | Copalyl-diphosphate diphosphate-lyase (cyclizing) | Copalyl diphosphate => PPi + Abietadiene | EC 4.2.3.18
2. rxn24986 | RXN-8530.c | Abietadiene + Acceptor <=> dehydroabietadiene + Donor-H2
3. rxn24987 | RXN-8531.c | NADPH + O2 + H+ + dehydroabietadiene => H2O + NADP + dehydroabietadienol | EC 1.14.13.-
4. rxn24988 | RXN-8532.c | NADPH + O2 + H+ + dehydroabietadienol => H2O + NADP + dehydroabietadiene-diol | EC 1.14.13.-
5. rxn24989 | RXN-8533.c | dehydroabietadiene-diol <=> H2O + dehydroabietadienal
6. rxn24990 | RXN-8534.c | NADPH + O2 + dehydroabietadienal => H2O + NADP + Dehydroabietate | EC 1.14.13.-
7. rxn15607 | (+)-Copalyl-diphosphate lyase (decyclizing) | Geranylgeranyl diphosphate => Copalyl diphosphate | EC 5.5.1.12
8. rxn39682 | Copalyl-diphosphate diphosphate-lyase (cyclizing) | Copalyl diphosphate => PPi + Abietadiene | EC 4.2.3.18
9. rxn46672 | unnamed reaction | O2 + Reduced flavin + dehydroabietadienal <=> H2O + 2 H+ + Dehydroabietate + Flavin
10. rxn47151 | unnamed reaction | O2 + Reduced flavin + dehydroabietadienol <=> H2O + H+ + Flavin + dehydroabietadiene-diol

Name of this MetaCyc pathway: dehydroabietic acid biosynthesis
Classes: Resin Acid Biosynthesis; Diterpenoid Biosynthesis; Terpenoid Biosynthesis; Secondary Metabolite Biosynthesis
Contained in: superpathway of diterpene resin acids biosynthesis